Relations of Homo sapiens SERF2 in Comparative Toxicogenomics Database, through Pathway Commons
This database curates links between chemicals and genes. Its gene-to-gene pairs are inferred by rule, often only because both genes are linked to the same chemical, so the cited papers may not show a direct effect.

SERF2 has its expression controlled by NOG [PMID 27188386].
SERF2 is affected by 17beta-estradiol [PMID 18709148, 23019147]; 5-fluorouracil [PMID 16510598]; N(alpha)-methyl-L-tryptophan [PMID 31054353]; Resveratrol [PMID 23557933]; acrolein [PMID 32699268]; all-trans-retinoic acid [PMID 33167477]; alpha-pinene [PMID 32699268]; benzo[a]pyrene [PMID 26238291, 27901495]; bisphenol A [PMID 30903817]; chloropicrin [PMID 26352163, 28476498]; cobalt dichloride [PMID 19376846]; copper(II) sulfate [PMID 19549813]; dorsomorphin [PMID 27188386]; doxorubicin [PMID 29803840]; methotrexate [PMID 17400583]; mifepristone [PMID 17584828]; ozone [PMID 32699268]; urethane [PMID 28818685]; valproic acid [PMID 26272509, 27188386]; volatile organic compound [PMID 32699268].